Relations of Homo sapiens TUT1 in PhosphoSitePlus, through Pathway Commons

TUT1 has its phosphorylation controlled by ATR [PMID 18077418, 22424773, 25159151]; CSNK1A1 [PMID 19651622, 22424773, 23186163, 23749302, 25850435, 26138484 and 1 more].